Nmd3 (MGI:MGI:2140103)
GO-CAM causal activity model. Organism: Mus musculus.

Annotated activities:
- Nmd3 acts causally upstream of or within ribosomal large subunit export from nucleus [sequence orthology: GO_REF:0000008]
- Nmd3 has ribosomal large subunit binding [sequence orthology: GO_REF:0000008]
Other statements:
- Nmd3 (located in cytoplasm) [sequence orthology: GO_REF:0000008]
- Nmd3 (located in nucleus) [sequence orthology: GO_REF:0000008]